Working Model of PCN Functions in Embryo Development and Meristem Organization via the Auxin Signaling Pathway.This model summarizes key findings of this study
POPCORN Functions in the Auxin Pathway to Regulate Embryonic Body Plan and Meristem Organization in Arabidopsis. Daoquan Xiang, et al. Plant Cell. 2011 Dec;23(12):4348-4367. PMC3269870, F13

Working Model of PCN Functions in Embryo Development and Meristem Organization via the Auxin Signaling Pathway.This model summarizes key findings of this study. As shown in the top panel, PCN likely functions first as a repressor along with TPL and BDL to regulate known (i.e., DRN and ARR15) and potential (i.e., ARR7 and PLT) MP target genes during embryo development and later during meristem organization and maintenance. The middle panel shows polar localization of PIN1 in the wild-type (WT) embryo (orange lines) followed by patterning events that establish the embryonic SAM via the CLV-WUS–mediated regulatory loop and the embryonic RAM with auxin maxima and WOX5 in the QC. As shown in the bottom panel, disruption of PIN1 polarity in the pcn mutant embryo and auxin maxima in the enlarged pcn SAM results in ectopic expression of DR5-GFP, MP, and BDL in the SAM that likely affects the CLV-WUS loop (indicated by the broken line); in pcn, RAM is defective with expanded WOX5 expression and disrupted auxin maxima. Orange lines indicate PIN1 localization; orange arrows show the direction of auxin flow; green highlighted regions indicate auxin maxima as shown by DR5-GFP expression; and blue highlighted regions show WOX5 expression. Heterozygous mutations in TPL, PIN1, PID, MP, and WUS genes and homozygous recessive drn in the pcn background are able to progress through embryogenesis and produce viable seeds with the 29°C treatment; however, postembryonically their inflorescence meristems terminate in pin-like structures.
